MNXR179300: AMP-DEAMINASE-RXN

Reaction: IMP (MNXM1101868) + NH4(+) (MNXM729302) = AMP (MNXM728294)
Not balanced or not checked.

The same reaction in each source database:
- ModelSEED rxn30610 (AMP-DEAMINASE-RXN; reac_178): AMP = NH3 + IMP
